Caption: Protein–protein interaction network of 106 immune-related differentially expressed genes. “Red” and “blue” represent the upregulated and downregulated genes, respectively. The gray lines (edges) indicate interactions between connected nodes. Star highlights the candidate gene. The green, purple, and orange circles represent the natural-killer-cell-mediated cytotoxicity, phagosome, and axon guidance pathway, respectively.
Paper: Transcriptomic Immune Profiles Can Represent the Tumor Immune Microenvironment Related to the Tumor Budding Histology in Uterine Cervical Cancer. Tan Minh Le, et al. Genes (Basel). 2022 Aug;13(8):1405. PMC9407871, F8
Pathway figure: Transcriptomic Immune Profiles Can Represent the Tumor Immune Microenvironment Related to the Tumor Budding Histology in Uterine Cervical Cancer
